Reaction catalysed:
- a 1-acyl-sn-glycero-3-phosphocholine + H2O = sn-glycerol 3-phosphocholine + a fatty acid + H(+)
Rhea reactions: a 1-acyl-sn-glycero-3-phosphocholine + H2O = sn-glycerol 3-phosphocholine + a fatty acid + H(+) (RHEA:15177)
Cofactors recorded on its proteins: Ca(2+) (2)
Pathways recorded on its proteins:
- Phospholipid metabolism (7)
- Membrane lipid metabolism; glycerophospholipid metabolism (7)
- Lipid metabolism; arachidonate metabolism (7)
- Lipid metabolism; prostaglandin biosynthesis (7)
- Lipid metabolism; leukotriene B4 biosynthesis (7)

Swiss-Prot proteins (123 in 64 organisms):
- Aspergillus clavatus (strain ATCC 1007 / CBS 513.65 / DSM 816 / NCTC 3887 / NRRL 1 / QM 1276 / 107): nte1 (A1C9L6)
- Aspergillus fischeri (strain ATCC 1020 / DSM 3700 / CBS 544.65 / FGSC A1164 / JCM 1740 / NRRL 181 / WB 181) (Neosartorya fischeri): nte1 (A1D9Y2)
- Aspergillus fumigatus (strain ATCC MYA-4609 / CBS 101355 / FGSC A1100 / Af293) (Neosartorya fumigata): nte1 (Q4WA15), plb1 (P0C957), plb2 (Q9P8P4), plb3 (P0C958)
- Aspergillus fumigatus (strain CBS 144.89 / FGSC A1163 / CEA10) (Neosartorya fumigata): plb1 (B0Y665), plb2 (B0Y1M7), plb3 (B0XZV8)
- Aspergillus nidulans (strain FGSC A4 / ATCC 38163 / CBS 112.46 / NRRL 194 / M139) (Emericella nidulans): nte1 (Q5BAE9)
- Aspergillus niger (strain ATCC MYA-4892 / CBS 513.88 / FGSC A1513): nte1 (A2R350)
- Aspergillus oryzae (strain ATCC 42149 / RIB 40) (Yellow koji mold): nte1 (Q2UDH2)
- Aspergillus terreus (strain NIH 2624 / FGSC A1156): nte1 (Q0CNC7)
- Bos taurus (Bovine): LIPC (Q3SZ79), PLA2G4A (A4IFJ5), PLA2G15 (Q8WMP9)
- Candida albicans (Yeast): PLB2 (O93795), PLB3 (Q9UVX1)
- Candida albicans (strain SC5314 / ATCC MYA-2876) (Yeast): NTE1 (Q5A368), PLB1 (Q9UWF6)
- Candida glabrata (strain ATCC 2001 / BCRC 20586 / JCM 3761 / NBRC 0622 / NRRL Y-65 / CBS 138) (Yeast) (Nakaseomyces glabratus): NTE1 (Q6FKJ1), PLB1 (Q8TG07), PLB2 (Q8TG06)
- Canis lupus familiaris (Dog) (Canis familiaris): PLA2G15 (Q6XPZ3)
- Cavia porcellus (Guinea pig): PLB1 (O70320)
- Chaetomium globosum (strain ATCC 6205 / CBS 148.51 / DSM 1962 / NBRC 6347 / NRRL 1970) (Soil fungus): NTE1 (Q2H0D3)
- Coccidioides immitis (strain RS) (Valley fever fungus): NTE1 (Q1DLC7)
- Cricetulus griseus (Chinese hamster) (Cricetulus barabensis griseus): PLA2G6 (A0A3L7I2I8)
- Cryptococcus deneoformans (strain B-3501A) (Cryptococcus neoformans var. neoformans serotype D): NTE1 (P0CP37), PLB1 (P0CP75)
- Cryptococcus deneoformans (strain JEC21 / ATCC MYA-565) (Cryptococcus neoformans var. neoformans serotype D): NTE1 (P0CP36), PLB1 (P0CP74)
- Cryptococcus neoformans (strain H99 / ATCC 208821 / CBS 10515 / FGSC 9487) (Cryptococcus neoformans var. grubii serotype A): PLB1 (Q9P8P2)
- Danio rerio (Zebrafish) (Brachydanio rerio): pla2g4a (P50392)
- Debaryomyces hansenii (strain ATCC 36239 / CBS 767 / BCRC 21394 / JCM 1990 / NBRC 0083 / IGC 2968) (Yeast) (Torulaspora hansenii): NTE1 (Q6BQK9)
- Drosophila ananassae (Fruit fly): sws (B3MRI9)
- Drosophila erecta (Fruit fly): sws (B3NY03)
- Drosophila grimshawi (Hawaiian fruit fly) (Idiomyia grimshawi): sws (B4JLX2)
- Drosophila melanogaster (Fruit fly): sws (Q9U969)
- Drosophila mojavensis (Fruit fly): sws (B4L535)
- Drosophila persimilis (Fruit fly): sws (B4H3U8)
- Drosophila pseudoobscura pseudoobscura (Fruit fly): sws (B5DKS8)
- Drosophila sechellia (Fruit fly): sws (B4IL64)
- Drosophila virilis (Fruit fly): sws (B4M709)
- Drosophila willistoni (Fruit fly): sws (B4N1W9)
- Drosophila yakuba (Fruit fly): sws (B4Q0P3)
- Encephalitozoon cuniculi (strain GB-M1) (Microsporidian parasite): NTE1 (Q8SVN8)
- Equus caballus (Horse): PLA2G4A (O77793)
- Eremothecium gossypii (strain ATCC 10895 / CBS 109.51 / FGSC 9923 / NRRL Y-1056) (Yeast) (Ashbya gossypii): NTE1 (Q756Z0)
- Escherichia coli (strain K12): pldB (P07000), tesA (P0ADA1)
- Escherichia coli O6:H1 (strain CFT073 / ATCC 700928 / UPEC): pldB (P59588), tesA (P0ADA2)
- Gallus gallus (Chicken): PLA2G4A (P49147)
- Haemophilus influenzae (strain ATCC 51907 / DSM 11121 / KW20 / Rd): pldB (P44800)
- Homo sapiens (Human): LIPC (P11150), ASPG (Q86U10), PLA2G4A (P47712), PLA2G4B (P0C869), PLA2G4C (Q9UP65), PLA2G15 (Q8NCC3), PLB1 (Q6P1J6), PNPLA6 (Q8IY17), PNPLA7 (Q6ZV29), PNPLA8 (Q9NP80), PLA2G6 (O60733)
- Kluyveromyces lactis (strain ATCC 8585 / CBS 2359 / DSM 70799 / NBRC 1267 / NRRL Y-1140 / WM37) (Yeast) (Candida sphaerica): NTE1 (Q6CWC2), PLB (O59863)
- Lodderomyces elongisporus (strain ATCC 11503 / CBS 2605 / JCM 1781 / NBRC 1676 / NRRL YB-4239) (Yeast) (Saccharomyces elongisporus): NTE1 (A5E708)
- Meyerozyma guilliermondii (strain ATCC 6260 / CBS 566 / DSM 6381 / JCM 1539 / NBRC 10279 / NRRL Y-324) (Yeast) (Candida guilliermondii): NTE1 (A5DHA3)
- Monodelphis domestica (Gray short-tailed opossum): PLB1 (Q06HQ7)
- Mus musculus (Mouse): Lipc (P27656), Aspg (A0JNU3), Pla2g4a (P47713), Pla2g4b (P0C871), Pla2g4c (Q64GA5), Pla2g15 (Q8VEB4), Plb1 (Q3TTY0), Pnpla6 (Q3TRM4), Pnpla7 (A2AJ88), Pnpla8 (Q8K1N1), Pla2g6 (P97819)
- Mycosarcoma maydis (Corn smut fungus) (Ustilago maydis): NTE1 (Q4PF83)
- Neurospora crassa (strain ATCC 24698 / 74-OR23-1A / CBS 708.71 / DSM 1257 / FGSC 987): nte1 (Q7S8J1), lpl (O42790)
- Oryctolagus cuniculus (Rabbit): LIPC (O46559), PLA2G4A (Q9TT38), PLB1 (Q05017), PNPLA8 (Q5XTS1)
- Parastagonospora nodorum (strain SN15 / ATCC MYA-4574 / FGSC 10173) (Glume blotch fungus) (Phaeosphaeria nodorum): NTE1 (Q0UJ42)
- Penicillium chrysogenum (Penicillium notatum): P39457
- Pongo abelii (Sumatran orangutan) (Pongo pygmaeus abelii): PLA2G4A (Q5R8A5), PNPLA6 (Q5RDS0)
- Pyricularia oryzae (strain 70-15 / ATCC MYA-4617 / FGSC 8958) (Rice blast fungus) (Magnaporthe oryzae): NTE1 (A4QVZ8)
- Rattus norvegicus (Rat): Lipc (P07867), Aspg (O88202), Pla2g4a (P50393), Pla2g15 (Q675A5), Plb1 (O54728), Pnpla7 (Q5BK26), Pnpla8 (D3ZRC4), Pla2g6 (P97570)
- Saccharomyces cerevisiae (strain ATCC 204508 / S288c) (Baker's yeast): NTE1 (Q04958), PLB1 (P39105), PLB2 (Q03674), PLB3 (Q08108)
- Scheffersomyces stipitis (strain ATCC 58785 / CBS 6054 / NBRC 10063 / NRRL Y-11545) (Yeast) (Pichia stipitis): NTE1 (A3LYZ4)
- Schizosaccharomyces pombe (strain 972 / ATCC 24843) (Fission yeast): nte1 (Q9USJ4), plb1 (P78854), plb2 (Q9UTH5), plb3 (O13857), plb4 (P0CU02), plb5 (Q9Y7N6), SPBC1348.10c (P0CU03)
- Torulaspora delbrueckii (Yeast) (Candida colliculosa): Q11121
- Trichophyton mentagrophytes (strain ATCC MYA-4681 / CBS 112371) (Arthroderma benhamiae): ARB_05919 (D4ANV2)
- Vespa orientalis (Oriental hornet): Q7M3V4
- Vespa velutina (Asian yellow-legged hornet): P0DMB6, P0DMB7, P0DMB8
- Xenopus laevis (African clawed frog): pla2g4a (Q7T0T9)
- Xenopus tropicalis (Western clawed frog) (Silurana tropicalis): pla2g4a (B1WAZ6)
- Yarrowia lipolytica (strain CLIB 122 / E 150) (Yeast) (Candida lipolytica): NTE1 (Q6CF18)

This is EC 3.1.1.5, lysophospholipase.
Other names: lecithinase B; lysolecithinase; phospholipase B
Class: Hydrolases (EC 3.-.-.-) > Acting on ester bonds (EC 3.1.-.-) > Carboxylic ester hydrolases (EC 3.1.1.-)
